fructose-bisphosphate aldolase, class I
KEGG ortholog K11645
Symbol: fbaB
EC: 4.1.2.13

Reactions catalysed
  D-Fructose 1,6-bisphosphate <=> Glycerone phosphate + D-Glyceraldehyde 3-phosphate (R01068)
  beta-D-Fructose 1,6-bisphosphate <=> Glycerone phosphate + D-Glyceraldehyde 3-phosphate (R01070)
  Sedoheptulose 1,7-bisphosphate <=> Glycerone phosphate + D-Erythrose 4-phosphate (R01829)
  D-Fructose 1-phosphate <=> Glycerone phosphate + D-Glyceraldehyde (R02568)

Pathways
  Glycolysis / Gluconeogenesis (map00010)
  Pentose phosphate pathway (map00030)
  Fructose and mannose metabolism (map00051)
  Methane metabolism (map00680)
  Carbon fixation in photosynthetic organisms (map00710)
  Metabolic pathways (map01100)
  Biosynthesis of secondary metabolites (map01110)
  Microbial metabolism in diverse environments (map01120)
  Carbon metabolism (map01200)
  Biosynthesis of amino acids (map01230)

Modules
  Glycolysis (Embden-Meyerhof pathway), glucose => pyruvate (M00001)
  Gluconeogenesis, oxaloacetate => fructose-6P (M00003)

Functional classification
  Enzymes > 4. Lyases > 4.1  Carbon-carbon lyases > 4.1.2  Aldehyde-lyases > 4.1.2.13  fructose-bisphosphate aldolase

Genes in model organisms
  Escherichia coli K-12 MG1655: fbaB

Cross-references
  COG: COG1830
  GO: 0004332

References
  Thomson GJ et al. The dhnA gene of Escherichia coli encodes a class I fructose bisphosphate aldolase. Biochem J 331:437-45 (1998) PMID:9531482
